(L-tryptophanyl)adenylate (cpd32641) in ModelSEED biochemistry

formula C21H24N7O8P, charge 0, mass 533.436; SMILES Nc1ncnc2c1ncn2[C@@H]1O[C@H](COP(=O)([O-])OC(=O)[C@@H]([NH3+])Cc2c[nH]c3ccccc23)[C@@H](O)[C@H]1O; InChIKey IFQVDHDRFCKAAW-SQIXAUHQSA-N

Synonyms: L-tryptophanyl-AMP; L-tryptophanyl-adenylate; L-tryptophyl-5'-AMP

MetaCyc CPD-21003; ChEBI 144939

Formed in:
- ATP + L-Tryptophan + H+ => PPi + (L-tryptophanyl)adenylate (rxn45639)
Consumed in:
- ACP + (L-tryptophanyl)adenylate <=> AMP + H+ + Trp-Tryptophanyl-Carrier-Proteins (rxn47899)
- (L-tryptophanyl)adenylate + holo-[peptidyl-carrier protein] <=> AMP + L-tryptophyl-[peptidyl-carrier protein] (rxn55128)